LD Motif Recognition by Talin: Structure of the Talin-DLC1 Complex.
Source: Biofactoid, through Pathway Commons. Organism: Homo sapiens.
Genes (3): DLC1, PXN, TLN1
The pairs below are inferred automatically from reactions and complexes. Any citations are for those, not for the pair itself.

Binary relations derived from the pathway's reactions:
- DLC1 interacts with TLN1.
- PXN interacts with TLN1 [PMID 7534286, 8641358, 9054445, 15163412, 22761432, 35831314].